6-amino-4H-[1,2]dithiolo[4,3-b]pyrrol-5-one (cpd34305) in ModelSEED biochemistry

formula C5H4N2OS2, charge 0, mass 172.219; SMILES Nc1c2sscc-2[nH]c1=O; InChIKey JSZVYHFPIFBAHE-UHFFFAOYSA-N

Synonyms: holothin

MetaCyc CPD-17948

Formed in:
- O2 + H+ + dithioholothin => H2O2 + 6-amino-4H-[1,2]dithiolo[4,3-b]pyrrol-5-one (rxn47920)
Consumed in:
- marinoloyl-CoA C + 6-amino-4H-[1,2]dithiolo[4,3-b]pyrrol-5-one => CoA + thiomarinol C (rxn43264)
- Acetyl-CoA + 6-amino-4H-[1,2]dithiolo[4,3-b]pyrrol-5-one => CoA + 6-acetamido-1,2-dithiolo[4,3-b]pyrrol-5(4H)-one (rxn45659)
- Benzoyl-CoA + 6-amino-4H-[1,2]dithiolo[4,3-b]pyrrol-5-one => CoA + benzoyl-holothin (rxn47091)